Caption: PPARγ affects lipid metabolism in bladder cancer. (A) Fatty acid β-oxidation pathway. (B) Mevalonate pathway.
Paper: The role and function of PPARγ in bladder cancer. Tianchen Peng, et al. J Cancer. 2020;11(13):3965-3975. PMC7171493, F4
Pathway figure: PPARG affects lipid metabolism in bladder cancer
